Regulon: T-box(Ala) regulon
Species: Streptococcus equi subsp. zooepidemicus MGCS10565
Database: RegPrecise 3
Biological process: Amino acid metabolism
Effector: Ala-tRNA
Regulator family: RF00230
Regulog: T-box(Ala) - Streptococcaceae
Regulator type: RNA regulatory element
Size: 1 genes in 1 operons
Method: comparative genomics reconstruction; positions are relative to the first gene's start codon

Regulated operons:
- alaS. Element: GTTTAGTTAAGAATT... at -318 (score 43). Genes: alaS (Sez_0667): Alanyl-tRNA synthetase (EC 6.1.1.7).
